zdhhc15b, zinc finger, DHHC-type containing 15b (Danio rerio)
============================================================

Lipid-related gene in the LIPID MAPS Proteome Database (LMP012226). Gene ID 777734. UniProt A0JMB1.

Synonyms: zdhhc15; wu:fc02b12; zgc:152683
Catalytic Activity: Palmitoyl-CoA + [protein]-L-cysteine = [protein]-S-palmitoyl-L-cysteine + CoA.
Similarity: Belongs to the DHHC palmitoyltransferase family.
Similarity: Contains 1 DHHC-type zinc finger.
Similarity: Contains DHHC-type zinc finger.
GO function: protein-cysteine S-palmitoyltransferase activity (IEA); zinc ion binding (IEA)
GO component: integral component of membrane (IEA)
Domains: Zinc finger, DHHC-type, palmitoyltransferase